Pathway figure: Detailed schematic of the anthocyanin biosynthetic pathway as related to flower pigmentation in the four different cultivars of P
Paper: Characterization of Metabolites and Transcripts Involved in Flower Pigmentation in Primula vulgaris. Long Li, et al. Front Plant Sci. 2020;11:572517. PMC7714730, F6

Caption: A detailed schematic of the anthocyanin biosynthetic pathway as related to flower pigmentation in the four different cultivars of P. vulgaris. Enzyme names and expression patterns are listed at each step. The expression level of each gene in each sample was averaged from three biological replicates of transcriptome sequencing. The color scale represents log2-transformed fold change values. Black indicates no change, green indicates downregulation, and red indicates upregulation. WL, HL, BS, and BO represent “White Lover,” “Huang Li,” “Beautiful Scenery,” and “Blue Onstar,” respectively. (A) The black dashed frame represents a lack of anthocyanin synthesis in Primula vulgaris cultivars; (B) the pink dashed frame represents the key step of anthocyanin synthesis in the pink-flowered cultivar; and (C) the blue dashed frame represents the key step of anthocyanin synthesis in the blue-flowered cultivar.
